A drug group

Class
- Cardiovascular agent
- DG01712  Antiplatelet agent
- DG01950  Antithrombotic agent
- DG01712  Antiplatelet agent
- DG01810  Prostacycline derivative
- Other
- DG01961  Prostaglandin derivative
- DG01810  Prostacycline derivative
- DG02573  Prostanoid derivative
- DG01961  Prostaglandin derivative
- DG01810  Prostacycline derivative

Name of this drug group: Beraprost
KEGG drug group DG00160

Members
- D02720  Beraprost (USAN)
- D01551  Beraprost sodium (JP18/USAN)  <JP>

Comment
- ATC code: B01AC19
